Organism: Homo sapiens
Source: HPA subcellular, additional location

Members (5):
AIFM1, COASY, DLAT, SELENOP, STAT6

Category: Connecting piece